MNXR184635: reaction in the MetaNetX namespace

Reaction: 4-deoxy-L-threo-hex-4-enopyranosiduronate-alpha-L-rhamnopyranose 3-sulfate = Ulvan
Not balanced or not checked.
Compounds:
- 4-deoxy-L-threo-hex-4-enopyranosiduronate-alpha-L-rhamnopyranose 3-sulfate (MNXM147829; metacycM:CPD-17751), C12H16O13S, charge -2, SMILES C[C@@H]1OC(O)[C@H](O)[C@H](OS(=O)(=O)[O-])[C@H]1O[C@@H]1OC(C(=O)[O-])=C[C@H](O)[C@H]1O
- Ulvan (MNXM744327; seedM:cpd36951), C34H48O38S3*3, charge -5, SMILES [*]O[C@@H]1O[C@@H](C)[C@H](O[C@@H]2OC[C@@H](O[C@@H]3O[C@@H](C)[C@H](O[C@@H]4O[C@@H](C(=O)[O-])[C@@H](O[C@@H]5O[C@@H](C)[C@H](O[C@@H]6O[C@H](C(=O)[O-])[C@@H](O[*])[C@H](O)[C@H]6O)[C@@H](OS(=O)(=O)[O-])[C@H]5O)[C@H](O)[C@H]4O)[C@@H](OS(=O)(=O)[O-])[C@H]3O)[C@H](O)[C@H]2O)[*](OS(=O)(=O)[O-])[C@H]1O
EC numbers: 4.2.2.-

The same reaction in each source database:
- ModelSEED rxn42478: Ulvan = 4-deoxy-L-threo-hex-4-enopyranosiduronate-alpha-L-rhamnopyranose 3-sulfate
